Acvr1c+Acvr2a
Organism: Mus musculus

Ligands in cell-cell communication lists:
Inhba+Inhbb: listed by CellChatDB v2, LIANA mouse consensus; ACTIVIN signalling; secreted signaling; PMID 2457849, 22991378
Inhbc (Inhibin beta C chain): listed by CellChatDB v2, LIANA mouse consensus; ACTIVIN signalling; secreted signaling; KEGG: mmu04350
Inhbe (Inhibin beta E chain): listed by CellChatDB v2, LIANA mouse consensus; ACTIVIN signalling; secreted signaling; KEGG: mmu04350
Gdf1 (Embryonic growth/differentiation factor 1): listed by LIANA mouse consensus
Gdf3 (Growth/differentiation factor 3): listed by LIANA mouse consensus
Inhbb (Inhibin beta B chain): listed by CellChatDB v2; ACTIVIN signalling; secreted signaling; KEGG: mmu04350
Nodal (Nodal): listed by LIANA mouse consensus